Relations of Homo sapiens CERS6-AS1 in Comparative Toxicogenomics Database, through Pathway Commons

CERS6-AS1 is affected by Lactic Acid [PMID 30851411]; acrylamide [PMID 32763439]; cisplatin [PMID 27392435]; silicon dioxide [PMID 34973136]; sodium arsenite [PMID 34032870].